MNXR129712: beta-galactosidase

Reaction: beta-D-galactose + 3-bromopyridine = 3-Bromopyridyl-beta-D-galactopyranoside + H2O
Not balanced or not checked.
EC numbers: 3.2.1.23 (beta-galactosidase)

The same reaction in each source database:
- SABIO-RK 10432: H2O + 3-Bromopyridyl-beta-D-galactopyranoside = beta-D-Galactose + 3-Bromopyridine
